# Aspirin sodium
KEGG drug D07582
Also called: Sodium acetylsalicylate; Catalgine (TN)

[Properties]
Formula: C9H7O4. Na
Exact mass: 202.0242
Mol weight: 202.1392

[Efficacy]
Analgesic, Anti-inflammatory, Antipyretic, COX inhibitor

[Targets]
PTGS1 (COX1)
PTGS2 (COX2)

[Pathways of the targets]
Arachidonic acid metabolism (hsa00590)

[Class]
Blood modifier agent
DG01950  Antithrombotic agent
DG01712  Antiplatelet agent
Anti-inflammatory
DG01504  Nonsteroidal anti-inflammatory drug (NSAID)
DG01909  Anti-inflammatory drug, salicylic acid derivatives

[Classification]
Anatomical Therapeutic Chemical (ATC) classification > A ALIMENTARY TRACT AND METABOLISM > A01 STOMATOLOGICAL PREPARATIONS > A01A STOMATOLOGICAL PREPARATIONS > A01AD Other agents for local oral treatment > A01AD05 Acetylsalicylic acid
Anatomical Therapeutic Chemical (ATC) classification > B BLOOD AND BLOOD FORMING ORGANS > B01 ANTITHROMBOTIC AGENTS > B01A ANTITHROMBOTIC AGENTS > B01AC Platelet aggregation inhibitors excl. heparin > B01AC06 Acetylsalicylic acid
Anatomical Therapeutic Chemical (ATC) classification > N NERVOUS SYSTEM > N02 ANALGESICS > N02B OTHER ANALGESICS AND ANTIPYRETICS > N02BA Salicylic acid and derivatives > N02BA01 Acetylsalicylic acid
Drug groups > Blood modifier agent > DG01950  Antithrombotic agent > DG01712  Antiplatelet agent > DG00015  Acetylsalicylic acid
Drug groups > Anti-inflammatory > DG01504  Nonsteroidal anti-inflammatory drug (NSAID) > DG01909  Anti-inflammatory drug, salicylic acid derivatives > DG00015  Acetylsalicylic acid
Target-based classification of drugs > Enzymes > Oxidoreductases (EC1) > Prostaglandin synthase > PTGS1 (COX1)
Target-based classification of drugs > Enzymes > Oxidoreductases (EC1) > Prostaglandin synthase > PTGS2 (COX2)

[Comment]
Salicylic acid derivative
ATC code: A01AD05 B01AC06 N02BA01
Chemical structure group: DG00015
Product (DG00015): D00109<JP>

[Cross-references]
CAS: 493-53-8
PubChem: 96024445
LigandBox: D07582
NIKKAJI: J95.624D
